Pathway figure: Amino Acid Metabolic Vulnerabilities in Acute and Chronic Myeloid Leukemias
Paper: Amino Acid Metabolic Vulnerabilities in Acute and Chronic Myeloid Leukemias. Aboli Bhingarkar, et al. Front Oncol. 2021;11:694526. PMC8281237, F1
Candidate Homo sapiens genes, from OCR of the figure and alias matching: PHGDH, PSAT1, PSPH, CBS, CTH, SHMT2, SHMT1, BCAT1, BCAT2, PRODH, GLUD2, GLS, ASNS, ASS1, PAH, ASL
Candidate Mus musculus genes, from OCR of the figure and alias matching: Phgdh, Psat1, Psph, Cbs, Cth, Shmt2, Shmt1, Bcat1, Bcat2, Prodh, gs, Gs, Gls, Asns, Ass1, Pah, Asl

Caption: Several enzymes are involved in the biosynthesis of non-essential amino acids. Glutamate can serve as a precursor for the biosynthesis of alanine, aspartate, glutamine, proline, and serine. The enzymes glutaminase (GLS/GLS2), proline dehydrogenase 1 (PRODH), P5C dehydrogenase (P5CDH or ALDH4A1), and branched chain amino acid transaminase (BCAT1/2) are involved in glutamate biosynthesis, whereas glutamate dehydrogenas (GLUD1/2) is involved in its metabolism. The enzymes alanine aminotransaminase (ALT1/2 or GPT/2), aspartate aminotransferase (AST1/2 or GOT1/2), and glutamine synthetase (GS or GLUL) convert glutamate to alanine, aspartate, and glutamine, respectively. Pyrroline-5-carboxylate synthase (P5CS/ALDH18A1) and pyrroline-5-carboxylate reductase 1 (PYCR1) are used for proline biosynthesis from glutamate, whereas serine biosynthesis involves the transamination of 3-phosphohydroxypyruvate to 3-phosphoserine (3-PS) by phosphoserine aminotransferase (PSAT1) with glutamate as the amino donor and phosphoserine phosphatase (PSPH) to convert 3-PS to serine. Asparatate is a precursor of asparagine and arginine. The enzyme asparagine synthetase (ASNS), argininosuccinate synthase 1 (ASS1), and argininosuccinate lyase (ASL) are required for converting aspartate to asparagine and arginine, respectively. Serine is a precursor of glycine and cysteine, where serine is converted to glycine by serine hydroxymethyltransferase (SHMT1/2). Cysteine is synthesized through a process called the reverse transsulfuration pathway involving cystathionine β-synthase (CBS) and cystathionine γ-lyase (CTH). Tyrosine biosynthesis not linked to glutamate, but rather the enzyme phenylalanine hydroxylases (PAH) converts phenylalanine to tyrosine.
